AMP biosynthesis via salvage pathway in Klebsiella variicola (strain 342) (Klebsiella pneumoniae)

Class: Purine metabolism

Sub-pathway: AMP from ADP
Step 1 of 1: Adenylate kinase, gene adk (KPK_4224), UniProt B5Y0N3, EC 2.7.4.3
  AMP + ATP = 2 ADP [RHEA:12973]
  Location: Cytoplasm
  Evidence for the pathway: by sequence model

Sub-pathway: AMP from adenine
Step 1 of 1: Adenine phosphoribosyltransferase, gene apt (KPK_4229), UniProt B5Y0N8, EC 2.4.2.7
  AMP + diphosphate = 5-phospho-alpha-D-ribose 1-diphosphate + adenine [RHEA:16609]
  Location: Cytoplasm
  Evidence for the pathway: by sequence model
